A compound

[Properties]
* Formula: C8H6O
* Exact mass: 118.0419
* Mol weight: 118.13

The compound described above: Benzofuran
KEGG compound C14512

[Cross-references]
* CAS: 271-89-6
* PubChem: 17395512
* PDB-CCD: BZF[PDBj]
* NIKKAJI: J5.447J
